XMP biosynthesis via salvage pathway in Escherichia coli (strain UTI89 / UPEC)

Class: Purine metabolism

Sub-pathway: XMP from xanthine
Step 1 of 1: Xanthine-guanine phosphoribosyltransferase, gene gpt (UTI89_C0278), UniProt Q1RFT3, EC 2.4.2.-, 2.4.2.22
  guanine + 5-phospho-alpha-D-ribose 1-diphosphate => GMP + diphosphate [RHEA:25424]
  xanthine + 5-phospho-alpha-D-ribose 1-diphosphate => XMP + diphosphate [RHEA:10800]
  hypoxanthine + 5-phospho-alpha-D-ribose 1-diphosphate => IMP + diphosphate [RHEA:17973]
  Cofactors: Mg(2+)
  Location: Cell inner membrane; Peripheral membrane protein
  Function: Purine salvage pathway enzyme that catalyzes the transfer of the ribosyl-5-phosphate group from 5-phospho-alpha-D-ribose 1-diphosphate (PRPP) to the N9 position of the 6-oxopurines guanine and xanthine to form the corresponding ribonucleotides GMP (guanosine 5'-monophosphate) and XMP (xanthosine 5'-monophosphate), with the release of PPi. To a lesser extent, also acts on hypoxanthine.
  Evidence for the pathway: by sequence model
